5-phospho-alpha-D-ribosyl 1,2-cyclic phosphate (cpd26508) in ModelSEED biochemistry

formula C5H7O10P2, charge -3, mass 292.0; SMILES O=P([O-])([O-])OC[C@H]1O[C@@H]2OP(=O)([O-])O[C@@H]2[C@@H]1O; InChIKey OXGUIUWFXGIWNM-TXICZTDVSA-K

Synonyms: 5-phospho-alpha-D-ribose 1,2-cyclic phosphate; 5-phosphonato-alpha-D-ribose cyclic-1,2-phosphate; PRcP; alpha-D-Ribose 1,2-cyclic phosphate 5-phosphate; alpha-D-ribose 1,2-cyclic phosphate 5-phosphate; alpha-D-ribose 1,2-cyclic phosphate 5-phosphate(3-); alpha-D-ribose-1,2-cyclic-phosphate 5-phosphate; alpha-D-ribose-1,2-cyclic-phosphate-5-phosphate

KEGG C20440; MetaCyc CPD0-2463; ChEBI 68687

Formed in:
- S-Adenosyl-L-methionine + H+ + PRPn <=> L-Methionine + Methane + 5'-Deoxyadenosine + 5-phospho-alpha-D-ribosyl 1,2-cyclic phosphate (rxn26459)
- PRPn <=> Methane + 5-phospho-alpha-D-ribosyl 1,2-cyclic phosphate (rxn40081, EC 4.7.1.1)
- S-Adenosyl-L-methionine + Donor-H2 + alpha-D-ribose-1-[N-(phosphonomethyl)glycine] 5-phosphate <=> L-Methionine + Sarcosine + 5'-Deoxyadenosine + Acceptor + 5-phospho-alpha-D-ribosyl 1,2-cyclic phosphate (rxn40853, EC 4.7.1.1)
- S-Adenosyl-L-methionine + PRPn + Donor-H2 <=> L-Methionine + H+ + Methane + 5'-Deoxyadenosine + Acceptor + 5-phospho-alpha-D-ribosyl 1,2-cyclic phosphate (rxn43120)
- S-Adenosyl-L-methionine + Donor-H2 + 1-(2-N-acetamidomethylphosphonato) 5-phospho-alpha-D-ribose <=> L-Methionine + H+ + 5'-Deoxyadenosine + Acceptor + 5-phospho-alpha-D-ribosyl 1,2-cyclic phosphate + N-methylacetamide (rxn47555)
- S-Adenosyl-L-methionine + H+ + PRPn + Donor-H2 <=> L-Methionine + Methane + 5'-Deoxyadenosine + 5-phospho-alpha-D-ribosyl 1,2-cyclic phosphate + Sulfur-Acceptors (rxn50300)
Consumed in:
- H2O + 5-phospho-alpha-D-ribosyl 1,2-cyclic phosphate => H+ + Ribose 1,5-bisphosphate (rxn26447, EC 3.1.4.55)
- H2O + 5-phospho-alpha-D-ribosyl 1,2-cyclic phosphate => H+ + D-ribofuranose 2,5-bisphosphate (rxn41058, EC 3.1.4.57)